MNXR154579: Alginate secretion AlgE dependent

Reaction: Beta 1 4 glycosidic 2 beta D mannuronic 3L guluronic acid (MNXM1094036) [side 1] = Beta 1 4 glycosidic 2 beta D mannuronic 3L guluronic acid (MNXM1094036) [side 2]
Mass and charge balanced. Transport between compartments.
Compounds:
- Beta 1 4 glycosidic 2 beta D mannuronic 3L guluronic acid (MNXM1094036; biggM:prealg_MG_23)

The same reaction in each source database:
- BiGG ALGSex3 (Alginate secretion AlgE dependent): Beta 1 4 glycosidic  2  beta D mannuronic  3L guluronic acid [extracellular] = Beta 1 4 glycosidic  2  beta D mannuronic  3L guluronic acid [periplasm]
- BiGG EX_prealg_MG_23_e (Beta 1 4 glycosidic 2 beta D mannuronic 3 L guluronic acid exchange): Beta 1 4 glycosidic  2  beta D mannuronic  3L guluronic acid [model boundary] = Beta 1 4 glycosidic  2  beta D mannuronic  3L guluronic acid [extracellular]
